Organism: Homo sapiens
Source: HPA subcellular, additional location

Members (67):
AGER, ALG1, ALG1L2, ATP5MJ, B3GNT9, BCL11B, BCL9L, CCR2, CLUH, DAB2, DCAF1, DCLRE1A, DDX46, DEAF1, DEPDC1, EFHD1, FAM76B, FBLIM1, FOXA1, FOXJ2, FOXK1, GAB1, GFPT1, GTF3C3, HERC4, INPP5J, KLHL35, LARP4, LBR, LRRC26, MLLT1, MRI1, NHEJ1, NKX1-1, NKX1-2, OMD, PEX14, PRMT7, PSPC1, PXMP4, RBM46, RCAN3, RERG, RGS19, RNMT, RREB1, SIMC1, SMARCB1, SPANXN2, SPANXN3
SUPT16H, TAF4B, TIMM13, TMEM131L, TSPAN6, UBD, UBE2N, UBE2NL, USO1, USP51, WDR76, WNT5A, ZNF112, ZNF419, ZNF75A, ZNF773, ZNRF2

Category: Nucleoli fibrillar center